LPS lipid A biosynthesis in Methylococcus capsulatus (strain ATCC 33009 / NCIMB 11132 / Bath)

Class: Bacterial outer membrane biogenesis

Member: Bifunctional protein GlmU, gene glmU (MCA0014), UniProt Q60CR2, EC 2.7.7.23, 2.3.1.157
  alpha-D-glucosamine 1-phosphate + acetyl-CoA = N-acetyl-alpha-D-glucosamine 1-phosphate + CoA + H(+) [RHEA:13725]
  N-acetyl-alpha-D-glucosamine 1-phosphate + UTP + H(+) = UDP-N-acetyl-alpha-D-glucosamine + diphosphate [RHEA:13509]
  Cofactors: Mg(2+)
  Location: Cytoplasm
  Function: Catalyzes the last two sequential reactions in the de novo biosynthetic pathway for UDP-N-acetylglucosamine (UDP-GlcNAc). The C-terminal domain catalyzes the transfer of acetyl group from acetyl coenzyme A to glucosamine-1-phosphate (GlcN-1-P) to produce N-acetylglucosamine-1-phosphate (GlcNAc-1-P), which is converted into UDP-GlcNAc by the transfer of uridine 5-monophosphate (from uridine 5-triphosphate), a reaction catalyzed by the N-terminal domain.
  Evidence for the pathway: by sequence model
Member: UDP-3-O-acylglucosamine N-acyltransferase, gene lpxD (MCA2588), UniProt Q9AIP8, EC 2.3.1.191
  a UDP-3-O-[(3R)-3-hydroxyacyl]-alpha-D-glucosamine + a (3R)-hydroxyacyl-[ACP] = a UDP-2-N,3-O-bis[(3R)-3-hydroxyacyl]-alpha-D-glucosamine + holo-[ACP] + H(+) [RHEA:53836]
  Evidence for the pathway: by sequence model
